STYXL2 (Homo sapiens): relations recorded in Comparative Toxicogenomics Database

STYXL2 is affected by S-(1,2-dichlorovinyl)-L-cysteine [PMID 35811015]; benzo[a]pyrene [PMID 27901495, 30157460]; cyclosporin A [PMID 27989131]; doxorubicin [PMID 29803840]; folic acid [PMID 21867686]; lipopolysaccharide [PMID 35811015]; sunitinib [PMID 31533062]; triclosan [PMID 30510588]; valproic acid [PMID 28001369].